MNXR158591: Carnitine O-Palmitoyltransferase

Reaction: (R)-carnitine (MNXM1105737) + (13Z,16Z,19Z)-docosatrienoyl-CoA (MNXM744528) = CoA (MNXM727276) + 13Z,16Z,19Z-Docosatrienoylcarnitine (MNXM744527)
Mass and charge balanced.

The same reaction in each source database:
- BiGG HMR_2736 (Carnitine O-Palmitoyltransferase): Coenzyme A + 13Z,16Z,19Z-Docosatrienoylcarnitine = L-Carnitine + 13Z,16Z,19Z-Docosatrienoyl Coenzyme A
- BiGG HMR_2738 (Carnitine O-Acetyltransferase): Coenzyme A + 13Z,16Z,19Z-Docosatrienoylcarnitine = L-Carnitine + 13Z,16Z,19Z-Docosatrienoyl Coenzyme A
